Relations of Homo sapiens POLR3A in Comparative Toxicogenomics Database, through Pathway Commons
This database curates links between chemicals and genes. Its gene-to-gene pairs are inferred by rule, often only because both genes are linked to the same chemical, so the cited papers may not show a direct effect.

POLR3A has its state changed by AQP7 [PMID 11972053, 32406909]; AQP9 [PMID 11972053, 19341753, 32406909]; AS3MT [PMID 28537708, 32406909]; CTSL [PMID 23968587, 32406909]; GSTO1 [PMID 16930657, 32406909]; PNP [PMID 12928150, 19248796, 32406909]; SLCO1B1 [PMID 16479312, 32406909].
POLR3A is affected by 17beta-estradiol [PMID 31614463]; 2,2',4,4'-Tetrabromodiphenyl ether [PMID 31675489]; 2,4,6-tribromophenol [PMID 31675489]; 2-methylcholine [PMID 21179406]; CGP 52608 [PMID 28238834]; Lactic Acid [PMID 30851411]; aflatoxin B1 [PMID 30157460]; aristolochic acid A [PMID 33212167]; arsenite(3-) [PMID 32406909]; benzo[a]pyrene [PMID 27901495, 30157460]; bisphenol A [PMID 31601247]; carbamazepine [PMID 24752500]; diclofenac [PMID 24752500].
POLR3A is in a complex with G3BP1; RORA.